Reaction: Sulphoquinovose (MNXM1094133) + glycerol (MNXM89612) = 1-(?-D-sulfoquinovosyl)glycerol (MNXM1094141) + H2O (WATER)
Not balanced or not checked.
Compounds:
- Sulphoquinovose (MNXM1094133; biggM:sq)
- glycerol (MNXM89612; chebi:17754), C3H8O3, charge 0, SMILES OCC(O)CO
- 1-(?-D-sulfoquinovosyl)glycerol (MNXM1094141; biggM:sqg)
- H2O (WATER; mnx:WATER), H2O, charge 0, SMILES [H]O[H]

The same reaction in each source database:
- BiGG: Glycerol + Sulphoquinovose = H2O H2O + 1-(?-D-sulfoquinovosyl)glycerol

Names: Sulfoquinovosidase

Source identifiers: BiGG SQGH
MetaNetX MNXR162768
